MNXR178029: trans-2-enoyl-CoA reductase (NADPH)

Reaction: NADP(+) + Saturated-Fatty-Acyl-CoA = TRANS-D2-ENOYL-COA + NADPH
Not balanced or not checked.
Compounds:
- NADP(+) (MNXM5; chebi:58349), C21H25N7O17P3, charge -3, SMILES NC(=O)C1=CC=C[N+]([C@@H]2O[C@H](COP(=O)([O-])OP(=O)([O-])OC[C@H]3O[C@@H](N4C=NC5=C4N=CN=C5N)[C@H](OP(=O)([O-])[O-])[C@@H]3O)[C@@H](O)[C@H]2O)=C1
- Saturated-Fatty-Acyl-CoA (MNXM728071; seedM:cpd28168), C25H37N7O17P3S*, charge -4, SMILES [*]CCCC(=O)SCCNC(=O)CCNC(=O)[C@H](O)C(C)(C)COP(=O)([O-])OP(=O)([O-])OC[C@H]1O[C@@H](N2C=NC3=C(N)N=CN=C32)[C@H](O)[C@@H]1OP(=O)([O-])[O-]
- TRANS-D2-ENOYL-COA (MNXM683727; seedM:cpd28232), C25H35N7O17P3S*, charge -4, SMILES [*]C/C=C/C(=O)SCCNC(=O)CCNC(=O)[C@H](O)C(C)(C)COP(=O)([O-])OP(=O)([O-])OC[C@H]1O[C@@H](N2C=NC3=C(N)N=CN=C32)[C@H](O)[C@@H]1OP(=O)([O-])[O-]
- NADPH (MNXM738702; chebi:57783), C21H26N7O17P3, charge -4, SMILES NC(=O)C1=CN([C@@H]2O[C@H](COP(=O)([O-])OP(=O)([O-])OC[C@H]3O[C@@H](N4C=NC5=C4N=CN=C5N)[C@H](OP(=O)([O-])[O-])[C@@H]3O)[C@@H](O)[C@H]2O)C=CC1
EC numbers: 1.3.1.38 (trans-2-enoyl-CoA reductase (NADPH))

The same reaction in each source database:
- ModelSEED rxn27380 (trans-2-enoyl-CoA reductase (NADPH); NADPH-dependent trans-2-enoyl-CoA reductase; TRANSENOYLCOARED-RXN.c; acyl-CoA:NADP+ trans-2-oxidoreductase; reductase, trans-enoyl coenzyme A; trans-2-enoyl-CoA reductase (NADPH2)): NADP + Saturated-Fatty-Acyl-CoA = NADPH + H+ + TRANS-D2-ENOYL-COA
- ModelSEED rxn38806 (TRANSENOYLCOARED-RXN.e; NADPH-dependent trans-2-enoyl-CoA reductase; acyl-CoA:NADP+ trans-2-oxidoreductase; reductase, trans-enoyl coenzyme A; trans-2-enoyl-CoA reductase (NADPH); trans-2-enoyl-CoA reductase (NADPH2)): NADP + Saturated-Fatty-Acyl-CoA = NADPH + H+ + TRANS-D2-ENOYL-COA
- ModelSEED rxn38809 (TRANSENOYLCOARED-RXN.n; NADPH-dependent trans-2-enoyl-CoA reductase; acyl-CoA:NADP+ trans-2-oxidoreductase; reductase, trans-enoyl coenzyme A; trans-2-enoyl-CoA reductase (NADPH); trans-2-enoyl-CoA reductase (NADPH2)): NADP + Saturated-Fatty-Acyl-CoA = NADPH + H+ + TRANS-D2-ENOYL-COA
